Generation of glyco‐engineered NK cells with enhanced anti‐tumor activity
One‐Step Glycoengineering of NK Cells With High‐Affinity Siglec Ligands for Cancer Immunotherapy. Shuai Hu, et al. Adv Sci (Weinh). 2026 May;13(26). PMC13159100, F1

Generation of glyco‐engineered NK cells with enhanced anti‐tumor activity. Previous strategies: (A) Metabolic incorporation of Sia analogs through the endogenous pathway. Representative structures of reported Siglec ligands are shown. (B) Multi‐step chemo‐enzymatic synthesis involving transfer of CMP‐activated sialic acid analog (e.g., 1e‐CMP) to surface acceptors by recombinant sialyltransferases (STs). Present strategy: (C) Streamlined one‐pot sialylation system featuring an engineered CMP‐sialic acid synthetase (CSS) coupled with sialyltransferases (STs) for single‐step glycan modification
